# ebgR regulon

Organism: Escherichia coli str. K-12 substr. MG1655
Source: Abasy Atlas

Repressed targets (2):
- ebgA (b3076), evolved β-D-galactosidase, α subunit; cryptic gene: strong evidence
- ebgC (b3077), evolved β-D-galactosidase, β subunit; cryptic gene: strong evidence

Regulator gene: b3075, DNA-binding transcriptional repressor EbgR
